CDT2-CUL4A (CDT2-CUL4A-DDB1)
Signalling relations curated in SPIKE. Organism: Homo sapiens.
E3 ubiqitin ligase

- Complex with members: DDB1, DTL, CUL4A
- Downstream: CDT2-CUL4A inhibits (-) CDKN1A by ubiquitination [Abbas 2008, PMID 18794347]
- Downstream: CDT2-CUL4A inhibits (-) CDT1 by ubiquitination [Havens 2009, PMID 19595719]